2-cyano-3,12-dioxoolean-1,9-dien-28-oic acid
Homo sapiens, Comparative Toxicogenomics Database, MeSH C116817

Effects on cell and tissue processes:
- 2-cyano-3,12-dioxoolean-1,9-dien-28-oic acid results in increased apoptotic process, in Blood, Cell Line, Tumor (PMID 15070698)
- 2-cyano-3,12-dioxoolean-1,9-dien-28-oic acid results in increased apoptotic process, in Cell Line, Tumor (PMID 15746941)
- 2-cyano-3,12-dioxoolean-1,9-dien-28-oic acid results in increased positive regulation of transcription from RNA polymerase II promoter in response to oxidative stress, in Esophagus, Cell Line, Tumor (PMID 27422292)
